# MFS transporter, MCT family, solute carrier family 16 (monocarboxylic acid transporters), member 2
KEGG ortholog K08231
Symbol: SLC16A2

Pathways
  Hormone signaling (map04081)
  map04900 (map04900)
  Thyroid hormone signaling pathway (map04919)

Diseases
  Allan-Herndon-Dudley syndrome (H00650)

Functional classification
  KEGG Orthology (KO) > Brite Hierarchies > Protein families: signaling and cellular processes > Transporters
  Transporters > Solute carrier family (SLC) > SLC16: Monocarboxylate transporter
  Transporters > Major facilitator superfamily (MFS) > Organic acid transporters > Monocarboxylate transporter (MCT) family

Genes in model organisms
  Homo sapiens (human): SLC16A2
  Mus musculus (house mouse): Slc16a2
  Rattus norvegicus (rat): Slc16a2
  Danio rerio (zebrafish): slc16a2

Cross-references
  TC: 2.A.1.13

References
  Halestrap AP. The SLC16 gene family - structure, role and regulation in health and disease. Mol Aspects Med 34:337-49 (2013) doi:10.1016/j.mam.2012.05.003
